Pathway figure: TGFB signaling in the Drosophila antibacterial response
Paper: Functional role of the TGF-β signaling in the Drosophila immune response. Ashley Bastin, et al. Curr Res Immunol. 2023;4(3):100071. PMC10556577, F3

Caption: Role of TGF-β signaling in the Drosophila antibacterial response. The TGF-β pathway ligands dpp and daw are activated differently during bacterial infection, with dpp activated by injury and the daw ligand activated by Gram-positive bacteria (Micrococcus luteus) but repressed by Gram-negative bacteria (Escherichia coli). Once activated, the TGF-β pathway is implicated in four primary responses to bacterial infection: Repression of antimicrobial peptides, modulation of the melanization response, changes in metabolic rates, and regulation of inflammatory responses. Each of these responses functions to promote organismal survival during infection.
